Curated chemical-gene interactions, Comparative Toxicogenomics Database
Organism: Homo sapiens

The compound results in increased activity of protein:
- ACE2 (PMID 21859683)

Compound: Diminazene (MeSH D004133)
